Organism: Pseudomonas aeruginosa PAO1
Location: Cytoplasm
General function: Involved in oxidoreductase activity
Specific function: Maintains high levels of reduced glutathione in the cytosol

Reactions
Oxidized glutathione + Hydrogen ion + NADPH + Glutathione disulfide => NADP + 2 Glutathione

Metabolites
Glutathione; Glutathione disulfide; Hydrogen ion; NAD; NADH; NADP; NADPH

Gene Ontology
Component: cell part; cytoplasm; intracellular part
Function: adenyl nucleotide binding; binding; catalytic activity; disulfide oxidoreductase activity; FAD or FADH2 binding; glutathione disulfide oxidoreductase activity; glutathione-disulfide reductase activity; NADP or NADPH binding; nucleoside binding; nucleotide binding; oxidoreductase activity; oxidoreductase activity, acting on a sulfur group of donors; peptide disulfide oxidoreductase activity; purine nucleoside binding
Process: cell redox homeostasis; cellular homeostasis; cellular metabolic process; cellular process; glutathione metabolic process; metabolic process; oxidation reduction; peptide metabolic process

Protein: Glutathione reductase (gor, PA2025); also called GR, GRase